Possible Homo sapiens genes, matched automatically to the figure's text: PYCR2, OAT, PRODH, GLUD1, CLYBL, AGT, DAO

Caption: The key metabolic pathways of proline and hydroxyproline in the cell. Acetyl-CoA, acetyl coenzyme A; AGT, alanine-glyoxylate aminotransferase; CLYBL, Citramalyl-CoA lyase; DAO, D-amino oxidase; FAD, oxidized form of flavin adenine dinucleotide; FADH2, reduced form of flavin adenine dinucleotide; GLO, glycolate oxidase; Glu, glutamate; GLUD1, glutamate dehydrogenase 1; GO, glyoxylate oxidase; GOT, glutamate-OAA transaminase; GPT, glutamate pyruvate transaminase; GR, glyoxylate reductase; GSAL, L-glutamate-γ-semialdehyde; HOGA – 4-hydroxy-2-ketoglutarate aldolase; Hyp, hydroxyproline; α-KG, α-ketoglutarate; LDH, lactate dehydrogenase; MDH, malate dehydrogenase; MTHF, N5,N10-methylene- tetrahydrofolate; NAD+ – oxidized form of nicotinamide adenine dinucleotide; NADH, reduced form of nicotinamide adenine dinucleotide; NADP+, oxidized form of nicotinamide adenine dinucleotide phosphate; NADPH, reduced form of nicotinamide adenine dinucleotide phosphate; OAT, ornithine aminotransferase; OH-POX/PRODH2 – hydroxyproline oxidase/proline dehydrogenase 2; PDH, pyruvate dehydrogenase; POX/PRODH, proline oxidase/proline dehydrogenase; Pro, proline, PRPP, phosphoribosyl pyrophosphate; PYCR 1/2/L, P5C reductase 1/2/L; P5C, Δ1-pyrroline-5-carboxylate; P5CDH–P5C dehydrogenase; P5CS, P5C synthase; SHMT, serine hydroxymethyltransferase; THF, tetrahydrofolate
Paper: The new insight into the role of hydroxyproline in metabolism of cancer cells. Magda Chalecka, et al. Front Cell Dev Biol. 2025;13(NA). PMC12123091, F4
Pathway figure: Key metabolic pathways of proline and hydroxyproline in the cell
